Pluripotency
Type: phenotype
Organism: Homo sapiens
Identifier: SIGNOR-PH43

Curated causal relations that act on it:
- Embryonic stem cell-specific SWI/SNF (complex: ARID1A, ACTL6A, SMARCA4, ACTB, SMARCB1, BCL7A, PHF10, BCL7C, DPF2, SMARCC1, SMARCE1, SMARCD1, BCL7B) up-regulates Pluripotency (phenotype) (indirect).
  Evidence (PMID 19279220; Mus musculus, embryonic stem cell): An embryonic stem cell chromatin remodeling complex, esBAF, is essential for embryonic stem cell self-renewal and pluripotency
- NANOG (Homeobox protein NANOG) up-regulates Pluripotency (phenotype) (indirect).
  Evidence (PMID 16153702; Homo sapiens, embryonic stem cell): Our results suggest that OCT4, SOX2, and NANOG contribute to pluripotency and self-renewal by activating their own genes and genes encoding components of key signaling pathways and by repressing genes that are key to developmental processes.
  Evidence (PMID 25126380; Homo sapiens, embryonic stem cell): Sex determining region Y-box 2 (Sox2), a member of the SoxB1 transcription factor family, is an important transcriptional regulator in pluripotent stem cells (PSCs). Together with octamer-binding transcription factor 4 and Nanog, they co-operatively control gene expression in PSCs and maintain their pluripotency.
- POU5F1 (POU domain, class 5, transcription factor 1) up-regulates Pluripotency (phenotype) (indirect).
  Evidence (PMID 25126380; Homo sapiens, embryonic stem cell): Sex determining region Y-box 2 (Sox2), a member of the SoxB1 transcription factor family, is an important transcriptional regulator in pluripotent stem cells (PSCs). Together with octamer-binding transcription factor 4 and Nanog, they co-operatively control gene expression in PSCs and maintain their pluripotency.
  Evidence (PMID 16153702; Homo sapiens, embryonic stem cell): Our results suggest that OCT4, SOX2, and NANOG contribute to pluripotency and self-renewal by activating their own genes and genes encoding components of key signaling pathways and by repressing genes that are key to developmental processes.
- PRDM1 (PR domain zinc finger protein 1) up-regulates Pluripotency (phenotype) (indirect).
  Evidence (PMID 31583686): SOX17 regulates TFAP2C, PRDM1 and PRDM14, thereby maintaining latent pluripotency and suppressing somatic differentiation.
- PRDM14 (PR domain zinc finger protein 14) up-regulates Pluripotency (phenotype) (indirect).
  Evidence (PMID 31583686): SOX17 regulates TFAP2C, PRDM1 and PRDM14, thereby maintaining latent pluripotency and suppressing somatic differentiation.
- SOX2 (Transcription factor SOX-2) up-regulates Pluripotency (phenotype) (indirect).
  Evidence (PMID 16153702; Homo sapiens, embryonic stem cell): Our results suggest that OCT4, SOX2, and NANOG contribute to pluripotency and self-renewal by activating their own genes and genes encoding components of key signaling pathways and by repressing genes that are key to developmental processes.
  Evidence (PMID 25126380; Homo sapiens, embryonic stem cell): Sex determining region Y-box 2 (Sox2), a member of the SoxB1 transcription factor family, is an important transcriptional regulator in pluripotent stem cells (PSCs). Together with octamer-binding transcription factor 4 and Nanog, they co-operatively control gene expression in PSCs and maintain their pluripotency.
- TFAP2C (Transcription factor AP-2 gamma) up-regulates Pluripotency (phenotype) (indirect).
  Evidence (PMID 31583686): SOX17 regulates TFAP2C, PRDM1 and PRDM14, thereby maintaining latent pluripotency and suppressing somatic differentiation.